Regulon: Jann_1459 regulon
Species: Oceanicola batsensis HTCC2597
Database: RegPrecise 3
Biological process: Sugar utilization
Regulator family: LacI
Regulator locus tag: OB2597_08889
Regulog: Jann_1459 - Rhodobacterales
Regulator type: Transcription factor
Regulation mode: repressor
Size: 8 genes in 2 operons
Method: comparative genomics reconstruction; positions are relative to the first gene's start codon

Regulated operons:
Operon Jann_1459
  Site: CCTTGAAATCGATTACATCC at -84 (score 5.1)
  Jann_1459 (OB2597_08889): Transcriptional regulator, LacI family
Operon COG1082-COG0673-OB2597_08874-SMb20718-SMb20719-SMb20719-SMb20720
  Site: GGATGTAATCGATTTCAAGG at -50 (score 5.1)
  COG1082 (OB2597_08884): Sugar phosphate isomerases/epimerases
  COG0673 (OB2597_08879): Predicted dehydrogenases and related proteins
  OB2597_08874: Putative isomerase/epimerase
  SMb20718 (OB2597_08869): Sugar ABC transport system, ATP-binding protein
  SMb20719 (OB2597_08864): SugarABC transport system, inner membrane protein
  SMb20719 (OB2597_08859): SugarABC transport system, inner membrane protein
  SMb20720 (OB2597_08854): Sugar ABC transport system, substrate-binding protein
